thyrotropin subunit beta
KEGG ortholog K05251
Symbol: TSHB

Pathways
- cAMP signaling pathway (map04024)
- Neuroactive ligand-receptor interaction (map04080)
- Hormone signaling (map04081)
- map04900 (map04900)
- Thyroid hormone synthesis (map04918)
- Regulation of lipolysis in adipocytes (map04923)
- Autoimmune thyroid disease (map05320)

Diseases
- Congenital nongoitrous hypothyroidism (CHNG) (H00250)
- Isolated TSH deficiency (H01699)

Functional classification
- KEGG Orthology (KO) > Brite Hierarchies > Protein families: signaling and cellular processes > Cytokines and neuropeptides
- Cytokines and neuropeptides > Neuropeptides > GPCR binding

Genes in model organisms
- Homo sapiens (human): TSHB
- Mus musculus (house mouse): Tshb
- Rattus norvegicus (rat): Tshb
- Danio rerio (zebrafish): 100001596, tshba

References
- Dumont JE et al. Physiological and pathological regulation of thyroid cell proliferation and differentiation by thyrotropin and other factors. Physiol Rev 72:667-97 (1992) PMID:1320763
